Luteolin (part 2 of 3)
Homo sapiens, Comparative Toxicogenomics Database, MeSH D047311

- Luteolin inhibits the reaction [decabromobiphenyl ether results in increased phosphorylation of MAPK3 protein] (PMID 33675858)
- Luteolin inhibits the reaction [Glucose results in increased phosphorylation of MAPK3 protein] (PMID 19557821)
- Luteolin results in decreased phosphorylation of and results in decreased activity of MAPK3 protein (PMID 10718847)
- mirdametinib inhibits the reaction [Luteolin results in increased phosphorylation of MAPK3 protein] (PMID 32268164)
- Luteolin analog inhibits the reaction [Tetradecanoylphorbol Acetate results in increased phosphorylation of MAPK8 protein] (PMID 30133131)
- Luteolin promotes the reaction [TNF protein results in increased phosphorylation of MAPK8 protein] (PMID 15334063)
- Luteolin results in decreased phosphorylation of and results in decreased activity of MAPK8 protein (PMID 10718847)
- Luteolin analog inhibits the reaction [Tetradecanoylphorbol Acetate results in increased phosphorylation of MAPK9 protein] (PMID 30133131)
- Luteolin analog inhibits the reaction [Tetradecanoylphorbol Acetate results in increased expression of MMP9 mRNA] (PMID 30133131)
- Luteolin analog inhibits the reaction [Tetradecanoylphorbol Acetate results in increased expression of MMP9 protein] (PMID 30133131)
- Luteolin inhibits the reaction [chromium hexavalent ion results in increased expression of MMP9 protein] (PMID 25448439)
- Luteolin inhibits the reaction [decabromobiphenyl ether results in increased expression of MYLK protein] (PMID 33675858)
- triptolide inhibits the reaction [Luteolin inhibits the reaction [decabromobiphenyl ether results in increased expression of MYLK protein]] (PMID 33675858)
- Luteolin inhibits the reaction [Sodium Chloride results in increased expression of NFAT5 mRNA] (PMID 26800359)
- Luteolin inhibits the reaction [decabromobiphenyl ether results in decreased expression of NFE2L2 protein] (PMID 33675858)
- Luteolin inhibits the reaction [Irinotecan results in increased expression of NFE2L2 mRNA] (PMID 34699766)
- Luteolin promotes the reaction [[Lipopolysaccharides co-treated with Adenosine Triphosphate] affects the localization of NFE2L2 protein] (PMID 34217685)
- Luteolin results in increased phosphorylation of and affects the localization of and results in increased activity of NFE2L2 protein (PMID 32407927)
- [Luteolin results in increased phosphorylation of and affects the localization of and results in increased activity of NFE2L2 protein] which results in increased expression of SESN2 mRNA (PMID 32407927)
- Luteolin inhibits the reaction [decabromobiphenyl ether results in increased phosphorylation of and affects the localization of NFKB1 protein] (PMID 33675858)
- Luteolin inhibits the reaction [TNF protein results in increased activity of NFKB1 protein] (PMID 15334063)
- Luteolin inhibits the reaction [chromium hexavalent ion results in increased degradation of NFKBIA protein] (PMID 25448439)
- Luteolin inhibits the reaction [decabromobiphenyl ether results in increased phosphorylation of NFKBIA protein] (PMID 33675858)
- Luteolin inhibits the reaction [Glucose results in increased degradation of and results in decreased expression of NFKBIA protein] (PMID 19557821)
- Luteolin inhibits the reaction [TNF protein results in increased degradation of NFKBIA protein] (PMID 15322261)
- Luteolin inhibits the reaction [TNF protein results in increased phosphorylation of [NFKBIB protein binds to NFKBIA protein]] (PMID 15322261)
- Luteolin inhibits the reaction [[Lipopolysaccharides co-treated with Adenosine Triphosphate] results in increased expression of NLRP3 protein] (PMID 34217685)
- Luteolin inhibits the reaction [chromium hexavalent ion results in increased expression of NOS2 mRNA] (PMID 25448439)
- Luteolin inhibits the reaction [chromium hexavalent ion results in increased expression of NOS2 protein] (PMID 25448439)
- Luteolin inhibits the reaction [Irinotecan results in increased expression of NOS2 mRNA] (PMID 34699766)
- Luteolin inhibits the reaction [decabromobiphenyl ether results in decreased expression of NQO1 protein] (PMID 33675858)
- Luteolin inhibits the reaction [Irinotecan results in increased expression of NQO1 mRNA] (PMID 34699766)
- PPARG protein affects the reaction [Luteolin inhibits the reaction [Irinotecan results in increased expression of NQO1 mRNA]] (PMID 34699766)
- Luteolin inhibits the reaction [decabromobiphenyl ether results in decreased expression of OCLN mRNA] (PMID 33675858)
- Luteolin inhibits the reaction [decabromobiphenyl ether results in decreased expression of OCLN protein] (PMID 33675858)
- [Luteolin co-treated with Paclitaxel] results in decreased expression of PARP1 protein (PMID 24525192)
- Luteolin inhibits the reaction [[Lead co-treated with Cadmium co-treated with Mercury co-treated with Copper co-treated with Zinc co-treated with Manganese co-treated with Chromium co-treated with Nickel] results in increased cleavage of PARP1 protein] (PMID 29115570)
- Luteolin inhibits the reaction [Metals, Heavy results in increased cleavage of PARP1 protein] (PMID 29115570)
- mirdametinib promotes the reaction [Luteolin results in increased cleavage of PARP1 protein] (PMID 32268164)
- dorsomorphin inhibits the reaction [[kaempferol co-treated with Luteolin] inhibits the reaction [TGFB1 protein results in decreased expression of PPARG mRNA]] (PMID 37308028)
- [kaempferol co-treated with Luteolin] inhibits the reaction [TGFB1 protein results in decreased expression of PPARG mRNA] (PMID 37308028)
- Luteolin inhibits the reaction [Irinotecan results in decreased expression of PPARG mRNA] (PMID 34699766)
- PPARG protein affects the reaction [Luteolin inhibits the reaction [Irinotecan results in increased expression of TNF mRNA]] (PMID 34699766)
- dorsomorphin inhibits the reaction [[kaempferol co-treated with Luteolin] inhibits the reaction [TGFB1 protein results in decreased expression of PRKAA1 mRNA]] (PMID 37308028)
- [kaempferol co-treated with Luteolin] inhibits the reaction [TGFB1 protein results in decreased expression of PRKAA1 mRNA] (PMID 37308028)
- Luteolin analog inhibits the reaction [Tetradecanoylphorbol Acetate affects the localization of PRKCA protein] (PMID 30133131)
- Luteolin inhibits the reaction [chromium hexavalent ion results in increased expression of PTGS2 mRNA] (PMID 25448439)
- Luteolin inhibits the reaction [chromium hexavalent ion results in increased expression of PTGS2 protein] (PMID 25448439)
- Luteolin inhibits the reaction [Dust analog results in increased expression of PTGS2 mRNA] (PMID 16263508)
- Luteolin inhibits the reaction [Dust results in increased expression of PTGS2 mRNA] (PMID 16263508)
- Luteolin inhibits the reaction [Glucose results in increased expression of PTGS2 mRNA] (PMID 19557821)
- Luteolin inhibits the reaction [Glucose results in increased expression of PTGS2 protein] (PMID 19557821)
- Luteolin inhibits the reaction [Particulate Matter analog results in increased expression of PTGS2 mRNA] (PMID 16263508)
- Luteolin inhibits the reaction [Particulate Matter results in increased expression of PTGS2 mRNA] (PMID 16263508)
- Luteolin inhibits the reaction [Vehicle Emissions analog results in increased expression of PTGS2 mRNA] (PMID 16263508)
- Luteolin inhibits the reaction [Vehicle Emissions results in increased expression of PTGS2 mRNA] (PMID 16263508)
- Luteolin inhibits the reaction [chromium hexavalent ion results in increased phosphorylation of PTK2 protein] (PMID 25448439)
- Luteolin analog inhibits the reaction [Tetradecanoylphorbol Acetate affects the localization of RELA protein] (PMID 30133131)
- Luteolin inhibits the reaction [chromium hexavalent ion results in increased activity of and affects the localization of RELA protein] (PMID 25448439)
- Luteolin inhibits the reaction [Glucose affects the localization of RELA protein] (PMID 19557821)
- Luteolin inhibits the reaction [Indican results in increased expression of RELA protein] (PMID 39105397)
- Luteolin inhibits the reaction [[Lipopolysaccharides co-treated with Adenosine Triphosphate] results in increased phosphorylation of and affects the localization of RELA protein] (PMID 34217685)
- Luteolin inhibits the reaction [TNF protein affects the localization of RELA protein] (PMID 15113938)
- Luteolin inhibits the reaction [TNF protein results in increased activity of RELA protein] (PMID 15334063)
- Luteolin inhibits the reaction [TNF protein results in increased expression of SELE mRNA] (PMID 15113938)
- Luteolin inhibits the reaction [TNF protein results in increased expression of SELE protein] (PMID 15113938)
- Luteolin inhibits the reaction [SLC2A1 protein results in increased uptake of 2-(N-(7-nitrobenz-2-oxa-1,3-diazol-4-yl)amino)-2-deoxyglucose] (PMID 36870413)
- [Luteolin co-treated with Oxygen deficiency] results in decreased expression of SLC2A3 mRNA (PMID 20153296)
- Luteolin inhibits the reaction [SLC5A1 protein results in increased uptake of methylglucoside] (PMID 17495124)
- [Luteolin results in decreased activity of SLCO1B1 protein] which results in decreased uptake of Fluvastatin (PMID 32259555)
- Luteolin inhibits the reaction [decabromobiphenyl ether results in increased expression of SNAI1 protein] (PMID 33675858)
- Luteolin inhibits the reaction [Irinotecan results in decreased expression of SOD1 protein] (PMID 34699766)
- Luteolin inhibits the reaction [Irinotecan results in increased expression of SOD1 mRNA] (PMID 34699766)
- Luteolin inhibits the reaction [chromium hexavalent ion results in increased expression of STAT3 protein] (PMID 25448439)
- Luteolin promotes the reaction [Paclitaxel results in decreased phosphorylation of STAT3 protein] (PMID 24525192)
- Paclitaxel promotes the reaction [Luteolin results in decreased phosphorylation of STAT3 protein] (PMID 24525192)
- 2-(2-amino-3-methoxyphenyl)-4H-1-benzopyran-4-one inhibits the reaction [Luteolin inhibits the reaction [decabromobiphenyl ether results in decreased expression of TJP1 protein]] (PMID 33675858)
- Luteolin inhibits the reaction [decabromobiphenyl ether results in decreased expression of TJP1 mRNA] (PMID 33675858)
- Luteolin inhibits the reaction [decabromobiphenyl ether results in decreased expression of TJP1 protein] (PMID 33675858)
- ML 7 inhibits the reaction [Luteolin inhibits the reaction [decabromobiphenyl ether results in decreased expression of TJP1 protein]] (PMID 33675858)
- triptolide inhibits the reaction [Luteolin inhibits the reaction [decabromobiphenyl ether results in decreased expression of TJP1 protein]] (PMID 33675858)
- Luteolin inhibits the reaction [chromium hexavalent ion results in increased secretion of TNF protein] (PMID 25448439)
- Luteolin inhibits the reaction [decabromobiphenyl ether results in increased expression of TNF protein] (PMID 33675858)
- Luteolin inhibits the reaction [Glucose results in increased expression of TNF mRNA] (PMID 19557821)
- Luteolin inhibits the reaction [Glucose results in increased expression of TNF protein] (PMID 19557821)
- Luteolin inhibits the reaction [Irinotecan results in increased expression of TNF mRNA] (PMID 34699766)
- Luteolin inhibits the reaction [nickel chloride results in increased expression of TNF protein] (PMID 30016632)
- Luteolin inhibits the reaction [TNF protein results in increased expression of TNFAIP3 protein] (PMID 15334063)
- Luteolin inhibits the reaction [TNF protein results in increased expression of VCAM1 mRNA] (PMID 15113938)
- Luteolin inhibits the reaction [TNF protein results in increased expression of VCAM1 protein] (PMID 15113938)
- Luteolin promotes the reaction [TNFSF10 protein results in increased ubiquitination of and results in increased degradation of and results in decreased expression of XIAP protein] (PMID 16140950)
- Luteolin inhibits the reaction [Benzo(a)pyrene results in increased expression of UGT1A1 mRNA] (PMID 20403331)
- UGT1A3 mutant form affects the glucuronidation of Luteolin (PMID 16738032)
- UGT1A3 protein results in increased glucuronidation of Luteolin (PMID 16738032)
- Luteolin inhibits the reaction [chromium hexavalent ion results in increased expression of VEGFA protein] (PMID 25448439)
- Luteolin inhibits the reaction [cobaltous chloride results in increased expression of VEGFA mRNA] (PMID 26800359)
- Luteolin inhibits the reaction [Oxygen deficiency results in increased expression of VEGFA mRNA] (PMID 20153296)
- Luteolin inhibits the reaction [Oxygen deficiency results in increased secretion of VEGFA protein] (PMID 20153296)
- Luteolin inhibits the reaction [Thapsigargin results in increased expression of XBP1 mRNA alternative form] (PMID 32407927)
- Luteolin inhibits the reaction [Tunicamycin results in increased expression of XBP1 mRNA alternative form] (PMID 32407927)

Effects on cell and tissue processes:
- EGF protein inhibits the reaction [Luteolin results in increased apoptotic DNA fragmentation], in Pancreas, Cell Line, Tumor (PMID 12168845)
- EGF protein inhibits the reaction [Luteolin results in increased apoptotic DNA fragmentation], in Skin, Cell Line, Tumor (PMID 10556937)
- Luteolin results in increased apoptotic DNA fragmentation, in Pancreas, Cell Line, Tumor (PMID 12168845)
- Luteolin results in increased apoptotic DNA fragmentation, in Skin, Cell Line, Tumor (PMID 10556937)
- Luteolin results in increased apoptotic DNA fragmentation, in Colon, Cell Line, Tumor (PMID 32268164)
- 2-(2-amino-3-methoxyphenyl)-4H-1-benzopyran-4-one inhibits the reaction [Luteolin results in increased apoptotic process], in Lung, Cell Line, Tumor (PMID 27474067)
- benzoylcarbonyl-aspartyl-glutamyl-valyl-aspartyl-fluoromethyl ketone inhibits the reaction [Luteolin results in increased apoptotic process], in Lung, Cell Line, Tumor (PMID 27474067)
- benzyloxycarbonyl-leucyl-glutamyl-histidyl-aspartic acid fluoromethyl ketone inhibits the reaction [Luteolin results in increased apoptotic process], in Lung, Cell Line, Tumor (PMID 27474067)
- fisetin promotes the reaction [Luteolin results in increased apoptotic process], in Blood, Cell Line, Tumor (PMID 27489195)
- [Luteolin co-treated with Paclitaxel] results in increased apoptotic process, in Breast, Cell Line, Tumor (PMID 24525192)
- Luteolin inhibits the reaction [[Lead co-treated with Cadmium co-treated with Mercury co-treated with Copper co-treated with Zinc co-treated with Manganese co-treated with Chromium co-treated with Nickel] results in increased apoptotic process], in Hepatocytes, Cell Line (PMID 29115570)
- Luteolin inhibits the reaction [Metals, Heavy results in increased apoptotic process], in Hepatocytes, Cell Line (PMID 29115570)
- Luteolin promotes the reaction [Paclitaxel results in increased apoptotic process], in Breast, Cell Line, Tumor (PMID 24525192)
- Luteolin results in increased apoptotic process, in Blood, Cell Line, Tumor (PMID 27489195)
- Luteolin results in increased apoptotic process, in Lung, Cell Line, Tumor (PMID 27474067)
- Luteolin results in increased apoptotic process, in Spleen, Cell Line (PMID 33727136)
- Quercetin promotes the reaction [Luteolin results in increased apoptotic process], in Blood, Cell Line, Tumor (PMID 27489195)
- [Luteolin results in increased activity of ABCB1 protein] which results in increased ATP hydrolysis activity, in Mouth, Epidermis, Cell Line, Tumor (PMID 34217736)
- CYP1A1 protein promotes the reaction [[Luteolin results in decreased ATP metabolic process] which results in decreased abundance of Adenosine Triphosphate], in Spleen, Cell Line (PMID 33727136)
- CYP1A2 protein promotes the reaction [[Luteolin results in decreased ATP metabolic process] which results in decreased abundance of Adenosine Triphosphate], in Spleen, Cell Line (PMID 33727136)
- Luteolin inhibits the reaction [[Metals, Heavy affects ATP metabolic process] which results in decreased abundance of Adenosine Triphosphate], in Hepatocytes, Cell Line (PMID 29115570)
- Luteolin results in decreased ATP metabolic process, in Spleen, Cell Line (PMID 33727136)
- [Luteolin results in decreased ATP metabolic process] which results in decreased abundance of Adenosine Triphosphate, in Spleen, Cell Line (PMID 33727136)
- Luteolin results in increased autophagosome assembly, in Colon, Cell Line, Tumor (PMID 32268164)
- Luteolin inhibits the reaction [[[Copper Sulfate results in increased lipoprotein oxidation] which results in increased endothelial cell activation] which results in increased cell-cell adhesion], in Monocytes, Cell Line (PMID 17313705)
- Luteolin inhibits the reaction [nickel chloride results in increased cell migration], in A549 Cells (PMID 30016632)
- Luteolin inhibits the reaction [nickel chloride results in increased cell migration], in Lung, Cell Line, Tumor (PMID 30016632)
- 2-(2-amino-3-methoxyphenyl)-4H-1-benzopyran-4-one inhibits the reaction [Luteolin results in decreased cell population proliferation], in Lung, Cell Line, Tumor (PMID 27474067)
- EGF protein inhibits the reaction [Luteolin results in decreased cell population proliferation], in Pancreas, Cell Line, Tumor (PMID 12168845)
- [EGFR protein affects the susceptibility to Luteolin] which affects cell population proliferation, in Pancreas, Cell Line, Tumor (PMID 12168845)
- fisetin promotes the reaction [Luteolin results in decreased cell population proliferation], in Blood, Cell Line, Tumor (PMID 27489195)
- Luteolin inhibits the reaction [chromium hexavalent ion results in decreased cell population proliferation], in Bronchi, Epithelial Cells, Cell Line, Transformed (PMID 25448439)
- Luteolin inhibits the reaction [EGF protein results in increased cell population proliferation], in Skin, Cell Line, Tumor (PMID 10556937)
- Luteolin promotes the reaction [Paclitaxel results in decreased cell population proliferation], in Breast, Cell Line, Tumor (PMID 24525192)
- Luteolin results in decreased cell population proliferation, in Breast, Cell Line, Tumor (PMID 24525192)
- Luteolin results in decreased cell population proliferation, in K562 Cells (PMID 25058688)
- Luteolin results in decreased cell population proliferation, in MCF-7 Cells (PMID 10556937, 23994263)
- Luteolin results in decreased cell population proliferation, in Pancreas, Cell Line, Tumor (PMID 10556937, 12168845)
- Luteolin results in decreased cell population proliferation, in Skin, Cell Line, Tumor (PMID 10556937)
- Luteolin results in decreased cell population proliferation, in Hep G2 Cells (PMID 10556937)
- Luteolin results in decreased cell population proliferation, in Blood, Cell Line, Tumor (PMID 27489195)
- Luteolin results in decreased cell population proliferation, in Lung, Cell Line, Tumor (PMID 27474067)
- Luteolin results in decreased cell population proliferation, in Colon, Cell Line, Tumor (PMID 32268164)
- Paclitaxel promotes the reaction [Luteolin results in decreased cell population proliferation], in Breast, Cell Line, Tumor (PMID 24525192)
- Quercetin promotes the reaction [Luteolin results in decreased cell population proliferation], in Blood, Cell Line, Tumor (PMID 27489195)
- 3-methyladenine promotes the reaction [Luteolin results in decreased cellular metabolic process], in Colon, Cell Line, Tumor (PMID 32268164)
- CYP1A1 protein promotes the reaction [Luteolin results in decreased cellular metabolic process], in Spleen, Cell Line (PMID 33727136)
- CYP1A2 protein promotes the reaction [Luteolin results in decreased cellular metabolic process], in Spleen, Cell Line (PMID 33727136)
- [kaempferol co-treated with Luteolin] inhibits the reaction [TGFB1 protein results in increased cellular metabolic process], in Lung, Fibroblasts, Cell Line (PMID 37308028)
- Luteolin inhibits the reaction [[Lead co-treated with Cadmium co-treated with Mercury co-treated with Copper co-treated with Zinc co-treated with Manganese co-treated with Chromium co-treated with Nickel] results in decreased cellular metabolic process], in Hepatocytes, Cell Line (PMID 29115570)
- Luteolin inhibits the reaction [[Lipopolysaccharides co-treated with Adenosine Triphosphate] results in decreased cellular metabolic process], in THP-1 Cells, Macrophages (PMID 34217685)
- Luteolin inhibits the reaction [Metals, Heavy results in decreased cellular metabolic process], in Hepatocytes, Cell Line (PMID 29115570)
- Luteolin results in decreased cellular metabolic process, in Colon, Cell Line, Tumor (PMID 32268164)
- Luteolin results in decreased cellular metabolic process, in Spleen, Cell Line (PMID 33727136)
- Luteolin results in decreased cellular metabolic process, in Thyroid Gland, Cell Line, Tumor (PMID 37115092)
- Luteolin results in increased cellular response to DNA damage stimulus, in Spleen, Cell Line (PMID 33727136)
- [Luteolin results in increased cellular response to DNA damage stimulus] which results in increased expression of H2AX protein, in Spleen, Cell Line (PMID 33727136)
- Luteolin results in decreased cellular response to reactive oxygen species, in Human Umbilical Vein Endothelial Cells, Cell Line (PMID 22683914)
